Left side:
- a 1-O-(9Z-octadecenyl)-2-acyl-sn-glycero-3-phosphoethanolamine [1-O-(9Z-octadecenyl)-2-acyl-sn-glycero-3-phosphoethanolamine zwitterion]: CHEBI:145188; formula C24H47NO7PR, charge 0; SMILES [1*]C(=O)O[C@H](COCCCCCCCC/C=C\CCCCCCCC)COP(=O)([O-])OCC[NH3+]
- O2 [dioxygen]: CHEBI:15379; formula O2, charge 0; SMILES O=O
- 2 x Fe(II)-[cytochrome b5]: GENERIC:10438; reactive part Fe(2+) (CHEBI:29033)
- 2 x H(+) [hydron]: CHEBI:15378; formula H, charge 1; SMILES [H+]
Right side:
- a 1-O-(1Z,9Z-octadecadienyl)-2-acyl-sn-glycero-3-phosphoethanolamine [1-O-(1Z,9Z-octadecadienyl)-2-acyl-sn-glycero-3-phosphoethanolamine zwitterion]: CHEBI:145183; formula C24H45NO7PR, charge 0; SMILES [1*]C(=O)O[C@H](CO/C=C\CCCCCC/C=C\CCCCCCCC)COP(=O)([O-])OCC[NH3+]
- 2 x Fe(III)-[cytochrome b5]: GENERIC:10439; reactive part Fe(3+) (CHEBI:29034)
- 2 x H2O [water]: CHEBI:15377; formula H2O, charge 0; SMILES O
Reaction SMILES (left to right): [1*]C(=O)O[C@H](COCCCCCCCC/C=C\CCCCCCCC)COP(=O)([O-])OCC[NH3+].[Fe+2].[Fe+2].O=O.[H+].[H+]>>[1*]C(=O)O[C@H](CO/C=C\CCCCCC/C=C\CCCCCCCC)COP(=O)([O-])OCC[NH3+].[Fe+3].[Fe+3].[H]O[H].[H]O[H]
Status: approved, chemically balanced.

Enzymes curated in Swiss-Prot (3 proteins, 3 organisms):
- Homo sapiens (Human): PEDS1, Plasmanylethanolamine desaturase 1 (A5PLL7; physiological direction left-to-right; experimental; PMID:31604315)
- Bos taurus (Bovine): PEDS1, Plasmanylethanolamine desaturase 1 (A6QLM0; physiological direction left-to-right; by similarity)
- Mus musculus (Mouse): Peds1, Plasmanylethanolamine desaturase 1 (Q99LQ7; physiological direction left-to-right; by similarity)

Literature: PMID:31604315

These participants make up RHEA:61968: a 1-O-(9Z-octadecenyl)-2-acyl-sn-glycero-3-phosphoethanolamine + 2 Fe(II)-[cytochrome b5] + O2 + 2 H(+) = a 1-O-(1Z,9Z-octadecadienyl)-2-acyl-sn-glycero-3-phosphoethanolamine + 2 Fe(III)-[cytochrome b5] + 2 H2O
Gene Ontology function: GO:0050207 plasmanylethanolamine desaturase activity
Specific form of: a 1-(1,2-saturated alkyl)-2-acyl-sn-glycero-3-phosphoethanolamine + 2 Fe(II)-[cytochrome b5] + O2 + 2 H(+) = a 1-O-(1Z-alkenyl)-2-acyl-sn-glycero-3-phosphoethanolamine + 2 Fe(III)-[cytochrome b5] + 2 H2O (RHEA:22956)
